Benzo(a)pyrene
Mustela putorius furo, Comparative Toxicogenomics Database, MeSH D001564

Benzo(a)pyrene results in increased expression of protein:
- JUN (PMID 17651958)

Benzo(a)pyrene results in increased expression of mRNA:
- MYC (PMID 17651958)

Benzo(a)pyrene results in decreased expression of protein:
- RARB (PMID 17651958)

Interactions in context:
- Benzo(a)pyrene inhibits the reaction [beta Carotene results in decreased expression of CCND1 protein] (PMID 17651958)
- beta Carotene inhibits the reaction [Benzo(a)pyrene results in increased expression of JUN protein] (PMID 17651958)
